STRING pathway analysis of up- and downregulated genes in MDA-MB-231 cells co-cultured with adipocytes
Adipocytes induce distinct gene expression profiles in mammary tumor cells and enhance inflammatory signaling in invasive breast cancer cells. Annina Nickel, et al. Sci Rep. 2018;8:9482. PMC6013441, Figure 4

STRING pathway analysis of up- and downregulated genes in MDA-MB-231 cells co-cultured with adipocytes. STRING pathway analysis of genes that were up- or down-regulated ≥2.0 fold in MDA-MB-231 cells upon co-culture with 3T3-L1 adipocytes (genes listed in Supplemental Table ). The identified interactions of the gene products revealed a cluster of NF-κB target genes. Thicker lines are indicative for higher confidence of interaction.

Candidate Homo sapiens genes, from OCR of the figure and alias matching: KYNU, ID3, SPINK4, STC1, PSG6, NDRG1, MGP, CLDN7, CST1, DUSP1, TNFSF10, GDF15, CSF2, EGR1, ICAM1, RASD1, IL6, CFB, PTGS2, MMP1, SGK3, LTB, CXCL2, IL24
